MNXR178324: RXN-9261.c

Reaction: umbelliferone (MNXM2293) + H2O (WATER) = 2,4-dihydroxycinnamate (MNXM468714)
Not balanced or not checked.
Compounds:
- umbelliferone (MNXM2293; chebi:27510), C9H6O3, charge 0, SMILES O=C1C=CC2=CC=C(O)C=C2O1
- H2O (WATER; mnx:WATER), H2O, charge 0, SMILES [H]O[H]
- 2,4-dihydroxycinnamate (MNXM468714; seedM:cpd28799)

The same reaction in each source database:
- ModelSEED rxn28462 (RXN-9261.c): 2,4-dihydroxycinnamate = H2O + Umbelliferone
